Clcn2-Hepacam-Mlc1 complex
Organism: Rattus norvegicus
Source: CORUM 5.0

Subunits:
- Clcn2
- Hepacam
- Mlc1